Cav2.1 P/Q pore forming alpha 1A subunit (gene CACNA1A, UniProt A8Y827, BMDBP02761)

Organism: Bos taurus
Type: enzyme
General function: Involved in voltage-gated calcium channel activity

Associated metabolites:
Calcium